Reaction: (3E)-tetradecenoyl-CoA + NADP(+) = (2E,4E)-tetradecadienoyl-CoA + H(+) + NADPH
Mass and charge balanced.

The same reaction in each source database:
- MetaCyc: (3E)-tetradec-3-enoyl-CoA + NADP+ <= (2E,4E)-tetradeca-2,4-dienoyl-CoA + NADPH + H+
- Rhea: (2E,4E)-tetradecadienoyl-CoA + NADPH + H(+) = (3E)-tetradecenoyl-CoA + NADP(+)
- ModelSEED: NADPH + H+ + (2E,4E)-tetradeca-2,4-dienoyl-CoA = NADP + (3E)-tetradec-3-enoyl-CoA

Names: 2-trans,4-trans-tetradecadienoyl-CoA reductase; 2,4-dienoyl-CoA reductase [(3E)-enoyl-CoA-producing]
EC numbers: 1.3.1.124 (2,4-dienoyl-CoA reductase [(3E)-enoyl-CoA-producing])
Source identifiers: MetaCyc RXN-14715, Rhea 47472, ModelSEED rxn48154
MetaNetX MNXR118869
